# APG1/unc-51/ULK1
Organism: Homo sapiens
Source: UniProt family, subfamily

Members (4):
1. ULK1, ULK2, ULK3, ULK4